MNXR122885: acyl phosphoate:sn-glycerol 3-phosphate acyltransferase

Reaction: an acyl phosphate (MNXM1999) + sn-glycerol 3-phosphate (MNXM66) = a 1-acyl-sn-glycero-3-phosphate (MNXM728506) + phosphate (MNXM9)
Not balanced or not checked.
EC numbers: 2.3.1.275 (acyl phosphate:glycerol-3-phosphate acyltransferase)

The same reaction in each source database:
- KEGG R12241 (acyl phosphoate:sn-glycerol 3-phosphate acyltransferase): Acyl phosphate + sn-Glycerol 3-phosphate <=> 1-Acyl-sn-glycerol 3-phosphate + Orthophosphate
- MetaCyc RXN-9591: an acyl phosphate + sn-glycerol 3-phosphate => a 2-lysophosphatidate + phosphate
- Rhea 34075: an acyl phosphate + sn-glycerol 3-phosphate = a 1-acyl-sn-glycero-3-phosphate + phosphate
